Peptidoglycan biosynthesis in Desulforamulus reducens (strain ATCC BAA-1160 / DSM 100696 / MI-1) (Desulfotomaculum reducens)

Class: Cell wall biogenesis

Member: D-alanine--D-alanine ligase, gene ddl (Dred_1796), UniProt A4J5G8, EC 6.3.2.4
  2 D-alanine + ATP = D-alanyl-D-alanine + ADP + phosphate + H(+) [RHEA:11224]
  Cofactors: Mg(2+), Mn(2+)
  Location: Cytoplasm
  Function: Cell wall formation.
  Evidence for the pathway: by sequence model
Member: Phospho-N-acetylmuramoyl-pentapeptide-transferase, gene mraY (Dred_0672), UniProt A4J2A8, EC 2.7.8.13
  UDP-N-acetyl-alpha-D-muramoyl-L-alanyl-gamma-D-glutamyl-meso-2,6-diaminopimeloyl-D-alanyl-D-alanine + di-trans,octa-cis-undecaprenyl phosphate = di-trans,octa-cis-undecaprenyl diphospho-N-acetyl-alpha-D-muramoyl-L-alanyl-D-glutamyl-meso-2,6-diaminopimeloyl-D-alanyl-D-alanine + UMP [RHEA:28386]
  Cofactors: Mg(2+)
  Location: Cell membrane; Multi-pass membrane protein
  Evidence for the pathway: by sequence model
Member: UDP-N-acetylenolpyruvoylglucosamine reductase, gene murB (Dred_0677), UniProt A4J2B3, EC 1.3.1.98
  UDP-N-acetyl-alpha-D-muramate + NADP(+) = UDP-N-acetyl-3-O-(1-carboxyvinyl)-alpha-D-glucosamine + NADPH + H(+) [RHEA:12248]
  Cofactors: FAD
  Location: Cytoplasm
  Function: Cell wall formation.
  Evidence for the pathway: by sequence model
Member: UDP-N-acetylmuramate--L-alanine ligase, gene murC (Dred_0676), UniProt A4J2B2, EC 6.3.2.8
  UDP-N-acetyl-alpha-D-muramate + L-alanine + ATP = UDP-N-acetyl-alpha-D-muramoyl-L-alanine + ADP + phosphate + H(+) [RHEA:23372]
  Location: Cytoplasm
  Function: Cell wall formation.
  Evidence for the pathway: by sequence model
Member: UDP-N-acetylmuramoylalanine--D-glutamate ligase, gene murD (Dred_0673), UniProt A4J2A9, EC 6.3.2.9
  UDP-N-acetyl-alpha-D-muramoyl-L-alanine + D-glutamate + ATP = UDP-N-acetyl-alpha-D-muramoyl-L-alanyl-D-glutamate + ADP + phosphate + H(+) [RHEA:16429]
  Location: Cytoplasm
  Evidence for the pathway: by sequence model
Member: UDP-N-acetylglucosamine--N-acetylmuramyl-(pentapeptide) pyrophosphoryl-undecaprenol N-acetylglucosamine transferase, gene murG (Dred_0675), UniProt A4J2B1, EC 2.4.1.227
  di-trans,octa-cis-undecaprenyl diphospho-N-acetyl-alpha-D-muramoyl-L-alanyl-D-glutamyl-meso-2,6-diaminopimeloyl-D-alanyl-D-alanine + UDP-N-acetyl-alpha-D-glucosamine = di-trans,octa-cis-undecaprenyl diphospho-[N-acetyl-alpha-D-glucosaminyl-(1->4)]-N-acetyl-alpha-D-muramoyl-L-alanyl-D-glutamyl-meso-2,6-diaminopimeloyl-D-alanyl-D-alanine + UDP + H(+) [RHEA:31227]
  Location: Cell membrane; Peripheral membrane protein; Cytoplasmic side
  Function: Cell wall formation. Catalyzes the transfer of a GlcNAc subunit on undecaprenyl-pyrophosphoryl-MurNAc-pentapeptide (lipid intermediate I) to form undecaprenyl-pyrophosphoryl-MurNAc-(pentapeptide)GlcNAc (lipid intermediate II).
  Evidence for the pathway: by sequence model
